hsa-miR-3198
Homo sapiens, miRTarBase

Content: experimentally tested microRNA to target interactions; genes are those of the organism named

Repressed targets with strong evidence (1):
- WNT3 (Wnt family member 3): Luciferase reporter assay, Western blotting, qRT-PCR (site AAUGAAAAAAAAUUUGACUCCAA); PMID 38536597

Weak evidence from CLASH, PMID 23622248 (1):
- SLC25A5 (solute carrier family 25 member 5)

Weak evidence from HITS-CLIP, PMID 19536157 (2):
- PTPRC (protein tyrosine phosphatase receptor type C)
- GDF7 (growth differentiation factor 7)

Weak evidence from HITS-CLIP, PMID 21572407 (3):
RFK RRP7A ORAI2

Weak evidence from HITS-CLIP, PMID 22927820 (2):
ACOT9 GJD2

Weak evidence from HITS-CLIP, PMID 23313552 (5):
- RCC2 (regulator of chromosome condensation 2)
- ATP5MC1 (ATP synthase membrane subunit c locus 1)
- SSR2 (signal sequence receptor subunit 2)
- CAMKK2 (calcium/calmodulin dependent protein kinase kinase 2)
- SLC26A2 (solute carrier family 26 member 2)

Weak evidence from HITS-CLIP, PMID 23824327 (41):
- VSIG1 (V-set and immunoglobulin domain containing 1)
- RUNDC1 (RUN domain containing 1)
- CCR6 (C-C motif chemokine receptor 6)
- GTF2H5 (general transcription factor IIH subunit 5)
- ZNF429 (zinc finger protein 429)
- C1orf50 (chromosome 1 open reading frame 50)
- C2orf15 (chromosome 2 open reading frame 15)
- SLC25A16 (solute carrier family 25 member 16)
- SCN2B (sodium voltage-gated channel beta subunit 2)
- THAP1 (THAP domain containing 1)
- IKZF3 (IKAROS family zinc finger 3)
- GNA12 (G protein subunit alpha 12)
- PRR23A (proline rich 23A)
- SEMA7A (semaphorin 7A (JohnMiltonHagen blood group))
- JPH2 (junctophilin 2)
- SLC35F6 (solute carrier family 35 member F6)
- LRAT (lecithin retinol acyltransferase)
- OCIAD2 (OCIA domain containing 2)
- UBE2V2 (ubiquitin conjugating enzyme E2 V2)
- DCTN6 (dynactin subunit 6)
- XKR6 (XK related 6)
- FGD6 (FYVE, RhoGEF and PH domain containing 6)
- IL10RB (interleukin 10 receptor subunit beta)
- ANKRD9 (ankyrin repeat domain 9)
- ZNF573 (zinc finger protein 573)
- ADAMTS4 (ADAM metallopeptidase with thrombospondin type 1 motif 4)
- LRRC2 (leucine rich repeat containing 2)
- SMPD1 (sphingomyelin phosphodiesterase 1)
- KIAA0930 (KIAA0930)
- RABL3 (RAB, member of RAS oncogene family like 3)
- ELP2 (elongator acetyltransferase complex subunit 2)
- SKAP2 (src kinase associated phosphoprotein 2)
- SLC25A33 (solute carrier family 25 member 33)
- ATG10 (autophagy related 10)
- MYCBP (MYC binding protein)
- GARIN1A (golgi associated RAB2 interactor 1A)
- HYCC2 (hyccin PI4KA lipid kinase complex subunit 2)
- NUBPL (NUBP iron-sulfur cluster assembly factor, mitochondrial)
- ZNF440 (zinc finger protein 440)
- TIMM8A (translocase of inner mitochondrial membrane 8A)
- FSD2 (fibronectin type III and SPRY domain containing 2)

Weak evidence from HITS-CLIP, PMID 24906430 (1):
- ANG (angiogenin)

Weak evidence from HITS-CLIP, PMID 27418678 (31):
ANKS4B APOA1 ATP5PB CALCOCO2 CERS4 CLDN19 DNAL1 ELMOD1 EPB42 FFAR2 GMEB1 H2AC12 HOOK3 HSPA4L LPIN1 MAGT1 MCOLN2 NFKBIB OSTF1 PIGM PNPLA3 POLR3A PRELID2 RAB9A RNF125
SWSAP1 TECPR1 ZC2HC1C ZNF426 ZNF431 ZNF708

Weak evidence from PAR-CLIP, PMID 20371350 (3):
- ZNF322P1 (zinc finger protein 322 pseudogene 1)
- DNAJB6 (DnaJ heat shock protein family (Hsp40) member B6)
- MYO1C (myosin IC)

Weak evidence from PAR-CLIP, PMID 21572407 (5):
- ATXN1 (ataxin 1)
- H2BC21 (H2B clustered histone 21)
- LMNB2 (lamin B2)
- PXK (PX domain containing serine/threonine kinase like)
- ZBTB8A (zinc finger and BTB domain containing 8A)

Weak evidence from PAR-CLIP, PMID 22012620 (4):
- ZNF485 (zinc finger protein 485)
- KY (kyphoscoliosis peptidase)
- TIMM29 (translocase of inner mitochondrial membrane 29)
- CENPA (centromere protein A)

Weak evidence from PAR-CLIP, PMID 22100165 (2):
VNN1, GALNTL6

Weak evidence from PAR-CLIP, PMID 23446348 (3):
- GLUL (glutamate-ammonia ligase)
- HSPA6 (heat shock protein family A (Hsp70) member 6)
- CDK19 (cyclin dependent kinase 19)

Weak evidence from PAR-CLIP, PMID 23592263 (7):
NUP133, TNFSF14, ZNF384, WSB1, MRPL52, G6PC1, CDKL1

Weak evidence from PAR-CLIP, PMID 26701625 (7):
- BSG (basigin (Ok blood group))
- CAPNS1 (calpain small subunit 1)
- CIAO1 (cytosolic iron-sulfur assembly component 1)
- FBRS (fibrosin)
- IFITM3 (interferon induced transmembrane protein 3)
- SETD2 (SET domain containing 2, histone lysine methyltransferase)
- TMEM86B (transmembrane protein 86B)

Weak evidence from PAR-CLIP, PMID 27292025 (4):
DNAJB4 ZNF347 APOBEC4 HEATR5A
